SynGO synapse annotation of Rpl18
Organism: Rattus norvegicus
Type: Gene Ontology causal activity model
Rationale: 18/5/2018 Pim rule: NAS_CPLX_1 rationale: Ribosomes are present in the axonal compartment (Fig.1, RL22 used as marker protein using the RiboTag mouse line; electron and fluorescence microscopy) and protein translation is shown to occur in this compartment (PMID:27321671). RL18 is a generally accepted constituent of the ribosome. No functions of RL18 are known independent from the ribosomal complex. Inference to term "translation (GO:0006412)" occurs_in "presynapse (GO:0098793)" is trivial. C_ref CC: SynGO ID #1681 ("presynaptic ribosome") P_inf CC: SynGO ID #618 P_inf CC additional: - Collins et al.(2006), PMID:16635246, consensus, prep:psd - Distler et al.(2014), PMID:25211037, Table S1, prep:synapse Complex membership: RL18 protein is a fixed member of the 60S ribosomal subunit complex. - Shown in crystal structure (PMID:28138070, see Fig.1, name: eL18) - GO annotations to "structural constituent of ribosome (GO:0003735)" (ISO and IEA). Experimental description: "PSD fractions were prepared from rat forebrains largely as previously described (4, 9)." p. 21004

Annotated activities:
1. activity of Rpl18 [PMID 15020595]
   part of: translation at presynapse [PMID 15020595]

Gene products: Rpl18